A biosynthetic gene cluster
Organism: Streptomyces sp. CB01883 (NCBI taxon 1703943)
Biosynthetic class: PKS
Locus: KX358898.1
Annotation: completeness unknown, quality questionable.

Genes, in cluster order
- ifq_-1_ (APR73624.1; 254 aa, + strand): dehydrogenase. predicted role: biosynthetic, additional; domain order PKS_KR
- ifqA (APR73625.1; 103 aa, - strand): acyl carrier protein. predicted role: biosynthetic, additional; domain order PP-binding
- ifqB (APR73626.1; 256 aa, + strand): acyl-CoA dehydrogenase
- ifqC (APR73627.1; 244 aa, + strand): phosphopantetheinyl transferase. predicted role: biosynthetic, additional; domain order ACPS
- ifqD (APR73628.1; 274 aa, + strand): SARP family transcriptional regulator. predicted role: regulatory
- ifqE (APR73629.1; 194 aa, + strand): FMN reductase
- ifqF (APR73630.1; 312 aa, - strand): esterase. predicted role: biosynthetic, additional
- ifqG (APR73631.1; 362 aa, - strand): hypothetical protein
- ifqH (APR73632.1; 399 aa, - strand): hydroxylase. predicted role: biosynthetic, additional; domains Acyl-CoA_dh_N
- ifqJ (APR73633.1; 280 aa, + strand): polyketide cyclase/aromatase. predicted role: biosynthetic, additional; domain order Polyketide_cyc2
- ifqK (APR73634.1; 254 aa, + strand): polyketide cyclase
- ifqL (APR73635.1; 126 aa, + strand): lipocalin-like domain containing protein
- ifqM (APR73636.1; 434 aa, - strand): LuxR family transcriptional regulator. predicted role: regulatory
- ifqN (APR73637.1; 422 aa, + strand): beta-ketoacyl synthase alpha subunit. predicted role: biosynthetic; domain order PKS_KS(Iterative-KS)
- ifqO (APR73638.1; 409 aa, + strand): beta-ketoacyl synthase beta subunit. predicted role: biosynthetic; domain order PKS_KS(Iterative-KS)
- ifqP (APR73639.1; 168 aa, + strand): flavin reductase. predicted role: biosynthetic, additional
- ifqQ (APR73640.1; 649 aa, + strand): Baeyer-Villiger monooxygenase. predicted role: biosynthetic, additional; domains Pyr_redox_2
- ifqR (APR73641.1; 380 aa, + strand): hydroxylase. predicted role: biosynthetic, additional; domains Acyl-CoA_dh_N, Acyl-CoA_dh_1
- ifqS (APR73642.1; 347 aa, + strand): methyltransferase. predicted role: biosynthetic, additional
- ifqT (APR73643.1; 129 aa, + strand): SnoaL-like domain protein. predicted role: biosynthetic, additional; domains PF07366
- ifqU (APR73644.1; 315 aa, + strand): dehydrogenase/quinone reductase. predicted role: biosynthetic, additional; domain order PKS_ER
- ifq__1_ (APR73645.1; 692 aa, - strand): PAS sensor protein. predicted role: other

References: PMID 27731333, doi:10.1038/ja.2016.122, doi:10.1073/pnas.1501124112

This cluster makes Isofuranonaphthoquinone A, Isofuranonaphthoquinone B, Isofuranonaphthoquinone C, Isofuranonaphthoquinone D and 2 more (MIBiG BGC0001625).

Compounds
- Isofuranonaphthoquinone A: C13H8O6, 260.0321 Da; SMILES CC1=C2C(=CO1)C(=O)C3=CC(=C(C(=C3C2=O)O)O)O; structure evidence: NMR [doi:10.1038/ja.2016.122]; Mass spectrometry [doi:10.1038/ja.2016.122]; database ids npatlas:NPA021580
- Isofuranonaphthoquinone B: C14H10O6, 274.0477 Da; SMILES CC1=C2C(=CO1)C(=O)C3=CC(=C(C(=C3C2=O)O)OC)O; structure evidence: NMR [doi:10.1038/ja.2016.122]; Mass spectrometry [doi:10.1073/pnas.1501124112]; database ids npatlas:NPA021581
- Isofuranonaphthoquinone C: C14H10O6, 274.0477 Da; SMILES CC1=C2C(=CO1)C(=O)C3=CC(=C(C(=C3C2=O)O)O)OC; structure evidence: NMR [doi:10.1073/pnas.1501124112]; Mass spectrometry [doi:10.1073/pnas.1501124112]; database ids npatlas:NPA021582
- Isofuranonaphthoquinone D: C15H12O6, 288.0634 Da; SMILES CC1=C2C(=CO1)C(=O)C3=CC(=C(C(=C3C2=O)O)OC)OC; structure evidence: NMR [doi:10.1038/ja.2016.122]; Mass spectrometry [doi:10.1073/pnas.1501124112]; database ids npatlas:NPA021583
- Isofuranonaphthoquinone E: C14H10O7, 290.0427 Da; SMILES CC1=C2C(=CO1)C(=O)C3=C(C2=O)C(=C(C(=C3O)OC)O)O; structure evidence: NMR [doi:10.1073/pnas.1501124112]; Mass spectrometry [doi:10.1073/pnas.1501124112]; database ids npatlas:NPA021584
- Isofuranonaphthoquinone F: C14H10O7, 290.0427 Da; SMILES CC1=C2C(=CO1)C(=O)C3=C(C2=O)C(=C(C(=C3O)O)OC)O; structure evidence: NMR [doi:10.1038/ja.2016.122]; Mass spectrometry [doi:10.1038/ja.2016.122]; database ids npatlas:NPA021585